MNXR167605: reaction in the MetaNetX namespace

Reaction: (3R)-hydroxy-(11Z,14Z,17Z,20Z)-hexacosatetraenoyl-CoA (MNXM145990) + NADP(+) (MNXM5) = 3-oxo-(11Z,14Z,17Z,20Z)-hexacosatetraenoyl-CoA (MNXM146085) + H(+) (MNXM1) + NADPH (MNXM738702)
Mass and charge balanced.
Compounds:
- (3R)-hydroxy-(11Z,14Z,17Z,20Z)-hexacosatetraenoyl-CoA (MNXM145990; chebi:76420), C47H74N7O18P3S, charge -4, SMILES CCCCC/C=C\C/C=C\C/C=C\C/C=C\CCCCCCC[C@@H](O)CC(=O)SCCNC(=O)CCNC(=O)[C@H](O)C(C)(C)COP(=O)([O-])OP(=O)([O-])OC[C@H]1O[C@@H](N2C=NC3=C2N=CN=C3N)[C@H](O)[C@@H]1OP(=O)([O-])[O-]
- NADP(+) (MNXM5; chebi:58349), C21H25N7O17P3, charge -3, SMILES NC(=O)C1=CC=C[N+]([C@@H]2O[C@H](COP(=O)([O-])OP(=O)([O-])OC[C@H]3O[C@@H](N4C=NC5=C4N=CN=C5N)[C@H](OP(=O)([O-])[O-])[C@@H]3O)[C@@H](O)[C@H]2O)=C1
- 3-oxo-(11Z,14Z,17Z,20Z)-hexacosatetraenoyl-CoA (MNXM146085; chebi:76419), C47H72N7O18P3S, charge -4, SMILES CCCCC/C=C\C/C=C\C/C=C\C/C=C\CCCCCCCC(=O)CC(=O)SCCNC(=O)CCNC(=O)[C@H](O)C(C)(C)COP(=O)([O-])OP(=O)([O-])OC[C@H]1O[C@@H](N2C=NC3=C2N=CN=C3N)[C@H](O)[C@@H]1OP(=O)([O-])[O-]
- H(+) (MNXM1; mnx:PROTON), H, charge 1, SMILES [H+]
- NADPH (MNXM738702; chebi:57783), C21H26N7O17P3, charge -4, SMILES NC(=O)C1=CN([C@@H]2O[C@H](COP(=O)([O-])OP(=O)([O-])OC[C@H]3O[C@@H](N4C=NC5=C4N=CN=C5N)[C@H](OP(=O)([O-])[O-])[C@@H]3O)[C@@H](O)[C@H]2O)C=CC1

The same reaction in each source database:
- Rhea 39335: 3-oxo-(11Z,14Z,17Z,20Z)-hexacosatetraenoyl-CoA + NADPH + H(+) = (3R)-hydroxy-(11Z,14Z,17Z,20Z)-hexacosatetraenoyl-CoA + NADP(+)
